Candidate Homo sapiens genes, from OCR of the figure and alias matching: C3, C1S, C2, MASP1, C5, C4B, C6, C7

Caption: Predicted model of the immune response of Epinephelus coioides larvae to V. alginolyticus infection. The times (in h) besides each gene indicate the time post-V. alginolyticus infection at which its expression is significantly increased (red font indicates uncertainty). The classical pathway involves (i) cleavage of C4 to C3 convertase by C1s, (ii) cleavage of C3 to C3b by C3 convertase, (iii) combination of C3b with C5, (iv) cleavage of the resulting complex to C5b by C5 convertase, and (v) formation of the membrane attack complex (MAC) and lysis of V. alginolyticus. The lectin pathway involves C-type lectin-mediated cleavage of C4 and C2 by MASP1/2, and subsequent cleavage of C3 by C3 convertase. The alternative pathway involves cleavage of C3 by factor B; like the classical pathway, factor I acts as an inhibitor in the alternative pathway. Hepcidin may directly kill the bacterium by disrupting its membrane.
Paper: Transcriptome analysis of the effect of Vibrio alginolyticus infection on the innate immunity-related complement pathway in Epinephelus coioides. Yi-Da Wang, et al. BMC Genomics. 2014;15(1):1102. PMC4407539, F8
Pathway figure: Predicted model of the immune response of Epinephelus coioides larvae to V
